Cyclosporine
Sapajus apella, Comparative Toxicogenomics Database, MeSH D016572

Cyclosporine affects the expression of protein:
- MMP1 (PMID 18166100)
